# CTNNB1 (catenin beta 1)

Organism: Homo sapiens
Source: OmniPath curated transcription factor targets

Targets, with the resources that list them (26):
- FGF20 (fibroblast growth factor 20): CollecTRI, ORegAnno, TFactS; PMID 15592430
- GLI2 (GLI family zinc finger 2): CollecTRI, TFactS, TRRUST; PMID 19797115
- FST (follistatin): CollecTRI, TFactS, TRRUST; PMID 15579438, 18948405, 24667650
- PLD1 (phospholipase D1): CollecTRI, Pavlidis2021, TRRUST; PMID 20442281
- VIM (vimentin): CollecTRI, NTNU.Curated, TFactS, TRRUST; PMID 12750294, 22552774
- CLDN2 (claudin 2): CollecTRI, SIGNOR, TFactS, TRRUST; PMID 14751232
- RB1 (RB transcriptional corepressor 1): CollecTRI, TRRUST; PMID 16628468
- PPARD (peroxisome proliferator activated receptor delta): CollecTRI, TFactS, TRRUST; PMID 11943708, 17724465
- DKK1 (dickkopf Wnt signaling pathway inhibitor 1): CollecTRI, ORegAnno, TFactS; PMID 15592430, 15592505
- MMP7 (matrix metallopeptidase 7): CollecTRI, NTNU.Curated, TFactS, TRRUST; PMID 10362259, 10514384, 11158322, 11943708, 12200448, 12782598, 12958188, 15000152 and 2 more
- CD44 (CD44 molecule (IN blood group)): CollecTRI, TFactS, TRRUST; PMID 10027409, 12782598, 17724465, 18483247
- NCOA2 (nuclear receptor coactivator 2): CollecTRI, TRRUST; PMID 16141201
- MMP14 (matrix metallopeptidase 14): CollecTRI, TRRUST; PMID 21517265
- STARD7 (StAR related lipid transfer domain containing 7): CollecTRI, Pavlidis2021, TFactS, TRRUST; PMID 17273793, 19679347, 21622533
- GLCE (glucuronic acid epimerase): CollecTRI, TFactS, TRRUST; PMID 15853773, 22805760
- AR (androgen receptor): CollecTRI, TFactS, TRRUST; PMID 16141201, 16474850
- MYC (MYC proto-oncogene, bHLH transcription factor): CollecTRI, NTNU.Curated, Pavlidis2021, SIGNOR, TFactS, TRRUST; PMID 12095419, 12907606, 15576399, 15579438, 16510874, 17360646, 17724465, 18679417 and 8 more
- PTGS2 (prostaglandin-endoperoxide synthase 2): CollecTRI, Pavlidis2021, TFactS, TRRUST; PMID 11396184, 12154096, 15592796, 17945188
- JUN (Jun proto-oncogene, AP-1 transcription factor subunit): CollecTRI, Pavlidis2021, TFactS, TRRUST; PMID 16007074, 19671687, 20300972, 9990071
- BIRC5 (baculoviral IAP repeat containing 5): CollecTRI, TFactS, TRRUST; PMID 11517919, 16288908, 17005722, 19662654, 19778454
- TCF7 (transcription factor 7): CollecTRI, TFactS, TRRUST; PMID 10489374, 15473860, 17724465
- DDX25 (DEAD-box helicase 25): KEGG
- NRCAM (neuronal cell adhesion molecule): CollecTRI, TFactS, TRRUST; PMID 12183361, 17724465
- CHGA (chromogranin A): CollecTRI, TRRUST; PMID 21551321
- CCND1 (cyclin D1): CollecTRI, KEGG, Pavlidis2021, SIGNOR, TFactS, TRRUST; PMID 10201372, 10318916, 10915780, 11943708, 12095419, 12589056, 12782598, 14557550 and 12 more
- CCN4 (cellular communication network factor 4): CollecTRI, SIGNOR, TFactS; PMID 10716946, 12154096
